# Tcf19 (transcription factor 19)

Organism: Mus musculus
Source: TRRUST v2
Content: regulatory links found by sentence-based text mining and checked by hand

Repressed targets (1):
- Ccne1 (cyclin E1): PMID 15051733
